Relations of Homo sapiens SNORD115-4 in Comparative Toxicogenomics Database, through Pathway Commons

SNORD115-4 is affected by benzo[a]pyrene [PMID 27901495]; rotenone [PMID 29955902]; valproic acid [PMID 29154799].